Caption: Effect of polydatin (PD) on the SIRT1-p53 signaling pathway. (1) p53 transcription nonindependent signaling pathway; (2) p53 transcription-independent signaling pathway. PD is likely to activate SIRT1, leading to inhibition of the p53 transcription nonindependent signaling pathway and mitochondrial-mediated apoptosis. SIRT1, silent information regulator 1.
Paper: Polydatin Protecting Kidneys against Hemorrhagic Shock-Induced Mitochondrial Dysfunction via SIRT1 Activation and p53 Deacetylation. Zhenhua Zeng, et al. Oxid Med Cell Longev. 2016;2016:1737185. PMC4783550, F6
Pathway figure: Effect of polydatin (PD) on the SIRT1-p53 signaling pathway
